# ethanol:cytochrome c oxidoreductase
KEGG reaction R09127

## Equation
Ethanol + 2 Ferricytochrome cL <=> Acetaldehyde + 2 Ferrocytochrome cL + 2 H+

## Compounds
  H+ (C00080, H)
  Acetaldehyde (C00084, C2H4O)
  Ethanol (C00469, C2H6O)
  Ferricytochrome cL (C18233)
  Ferrocytochrome cL (C18234)

## Substrate-product pairs
  Acetaldehyde / Ethanol (RC00088)

## Pathways
  Glycolysis / Gluconeogenesis (map00010)
  Pyruvate metabolism (map00620)
  Metabolic pathways (map01100)
  Biosynthesis of secondary metabolites (map01110)
  Microbial metabolism in diverse environments (map01120)

## Enzymes
  and (EC 1.1.2.7)

## Orthologs
  methanol dehydrogenase (cytochrome c) subunit 1 (mdh1, mxaF, K14028)
  methanol dehydrogenase (cytochrome c) subunit 2 (mdh2, mxaI, K14029)
